Protoheme biosynthesis in Yersinia pseudotuberculosis serotype IB (strain PB1/+)

Class: Porphyrin-containing compound metabolism

Sub-pathway: protoheme from protoporphyrin-IX
Step 1 of 1: Ferrochelatase, gene hemH (YPTS_1040), UniProt B2K6Z7, EC 4.98.1.1
  heme b + 2 H(+) = protoporphyrin IX + Fe(2+) [RHEA:22584]
  Location: Cytoplasm
  Function: Catalyzes the ferrous insertion into protoporphyrin IX.
  Evidence for the pathway: by sequence model
